Reaction: Digalactosyl-diacylglycerol(20:5(5Z,8Z,11Z,14Z,17Z)/20:5(5Z,8Z,11Z,14Z,17Z)) + 1,2-Diacyl-sn-glycerol (1-(9Z)-octadecenoyl,2-(9Z)-hexadecenoyl, 18:1(9Z)/16:1(9Z)) = 1,2-Diacyl-3-O-galactosyl-sn-glycerol(20:5(5Z,8Z,11Z,14Z,17Z)/20:5(5Z,8Z,11Z,14Z,17Z)) + Monogalactosyldiacylglycerol (1-(9Z)-octadecenoyl,2-(9Z)-hexadecenoyl, 18:1(9Z)/16:1(9Z))
Not balanced or not checked.
Compounds:
- Digalactosyl-diacylglycerol(20:5(5Z,8Z,11Z,14Z,17Z)/20:5(5Z,8Z,11Z,14Z,17Z)) (MNXM1092843; biggM:dgdg205n3)
- 1,2-Diacyl-sn-glycerol (1-(9Z)-octadecenoyl,2-(9Z)-hexadecenoyl, 18:1(9Z)/16:1(9Z)) (MNXM147343; biggM:12dgr1819Z1619Z)
- 1,2-Diacyl-3-O-galactosyl-sn-glycerol(20:5(5Z,8Z,11Z,14Z,17Z)/20:5(5Z,8Z,11Z,14Z,17Z)) (MNXM1093376; biggM:mgdg205n3)
- Monogalactosyldiacylglycerol (1-(9Z)-octadecenoyl,2-(9Z)-hexadecenoyl, 18:1(9Z)/16:1(9Z)) (MNXM147159; biggM:mgdg1819Z1619Z)

The same reaction in each source database:
- BiGG: 1,2-Diacyl-sn-glycerol (1-(9Z)-octadecenoyl,2-(9Z)-hexadecenoyl, 18:1(9Z)/16:1(9Z)) + Digalactosyl-diacylglycerol(20:5(5Z,8Z,11Z,14Z,17Z)/20:5(5Z,8Z,11Z,14Z,17Z)) = Monogalactosyldiacylglycerol (1-(9Z)-octadecenoyl,2-(9Z)-hexadecenoyl, 18:1(9Z)/16:1(9Z)) + 1,2-Diacyl-3-O-galactosyl-sn-glycerol(20:5(5Z,8Z,11Z,14Z,17Z)/20:5(5Z,8Z,11Z,14Z,17Z))

Names: Galactolipid galactosyltransferase(20:5(5Z,8Z,11Z,14Z,17Z)/20:5(5Z,8Z,11Z,14Z,17Z))

Source identifiers: BiGG GGGT_EPA_EPA_5_c
MetaNetX MNXR157571
